ITGA2B (Homo sapiens): relations recorded in Comparative Toxicogenomics Database
Pathway Commons computed the links between genes from records about chemicals. Many just mean that two genes share a chemical or a treatment in the cited papers.

ITGA2B controls expression of SELP [PMID 11116075].
ITGA2B has its expression controlled by CHRNA7 [PMID 21385097]; CYBA [PMID 20523355]; THPO.
ITGA2B is affected by ADP; Aflatoxin B2 alpha [PMID 30157460]; Anagrelide [PMID 20586925]; Arsenic Trioxide [PMID 15761015]; Copper [PMID 30911355]; Flavonoids analog [PMID 15465739]; Glucose [PMID 18413191]; N(alpha)-methyl-L-tryptophan [PMID 31054353]; N-acetyl-L-cysteine [PMID 20523355]; N-methyl-4-phenylpyridinium [PMID 24810058]; Nicotine [PMID 21385097]; Nor-9-carboxy-delta9-THC [PMID 30521419]; Resveratrol [PMID 26482867]; Rosiglitazone [PMID 19556978]; Trolox [PMID 20523355]; U0126 [PMID 20523355]; acetylsalicylic acid [PMID 15140583, 15381054, 18413191]; actinomycin D [PMID 21527772]; aflatoxin B1 [PMID 27153756]; anagrelide [PMID 20586925]; anthra[1,9-cd]pyrazol-6(2H)-one [PMID 20523355]; apocynin [PMID 20523355]; arachidonic acid [PMID 18413191]; aristolochic acid A [PMID 33212167]; atrazine [PMID 22378314].
ITGA2B is affected by benzene [PMID 19162166]; benzene-1,2,4-triol [PMID 17572062]; benzo[a]pyrene [PMID 27901495, 31404653]; benzo[e]pyrene [PMID 30157460]; cangrelor [PMID 18404433]; chelator [PMID 30911355]; cisplatin [PMID 27392435]; dibenziodolium [PMID 20523355]; etoposide [PMID 21527772]; methapyrilene [PMID 30157460]; methyllycaconitine [PMID 21385097]; phorbol 13-acetate 12-myristate [PMID 10428506, 20523355]; polyphenol [PMID 15465739]; quercetin [PMID 20523355]; urethane [PMID 28818685].
ITGA2B is in a complex with ITGB2; ITGB3 [PMID 8132607, 8663236, 9030514, 9169439, 10429193, 10684262 and 5 more].